PhoC, Short-chain dehydrogenases/reductase (MITE MITE0000160; uniprot UPI00205CF1EC, genpept UPG58732.1)

Previously referenced retired MIBiG ID BGC0003093.

Reaction 1: reduction. PhoD is a reductase responsible for the reduction of a double bond during biosynthesis of phomoxanthone A
  Cc1cc(O)c2c(O)c3c(c(O)c2c1)CC(O)=CC3=O => Cc1cc(O)c2c(O)c3c(c(O)c2c1)C[C@H](O)CC3=O [intermediate]
  reaction SMARTS: [#6:1]-[#6:2]1:[#6:14]:[#6:13]2:[#6:6](:[#6:7](:[#6:9]3-[#6:19](=[#8:20])-[#6:18]=[#6:16](-[#8:17])-[#6:15]-[#6:10]:3:[#6:11]:2-[#8:12])-[#8:8]):[#6:4](-[#8:5]):[#6:3]:1>>[#6:1]-[#6:2]1:[#6:14]:[#6:13]2:[#6:6](:[#6:7](:[#6:9]3-[#6:19](=[#8:20])-[#6:18]-[#6@@:16](/[#8:17])-[#6:15]-[#6:10]:3:[#6:11]:2-[#8:12])-[#8:8]):[#6:4](-[#8:5]):[#6:3]:1
  evidence: Heterologous expression; doi:10.1021/acs.orglett.2c01050

References: doi:10.1021/acs.orglett.2c01050